Top two pathway visualizations with LogFC
Co‐Expression of MHC‐II and ANXA1: Mediators of PD‐1/PD‐L1 Therapy Resistance in Breast Cancer. Hao Wang, et al. Cancer Rep (Hoboken). 2025 Aug;8(8). PMC12313357, F3

Top two pathway visualizations with LogFC. (A) hsa04060 with LogFC. (B) hsa05133 with LogFC

Automatic matches of the figure's words to Homo sapiens gene names (unchecked): CFL1, DES, FOS, CASP3, NLRP3, INA
